Reaction class: C1x-C4a:N1y+*-*+O4a:C1x-C1b; C1y-C1y:*-*:C1x+C5a+N1y-C1x+C8y+N1y; C5a-C8y:O5a+*-*+N4x:C1y+C8y-C1y+C8y; C8x-C1x:*-*:C8x+C8y-C1x+C8y; C8x-C1x:N5x+*-*+N1y:C8x-C1x; C8y-C8x:O2a-*:C8x+C8x-C8x+C8x; N1y-N1y:C1x+*-*+C1x:C1x+C1y-C1x+C1y; N5x-N4x:C8x+*-*+C8y:C8y-C8y; O5a-O4a:C5a+*-*+C4a:*-*
KEGG reaction class RC02293 (atom-type changes at the reaction centre, the different atoms and the matched atoms)

Substrate-product pairs
* Quinidinone / Corynantheal

Reactions
* Corynantheal <=> Quinidinone (R08497)
